tRNA Thr
KEGG ortholog K14234
Symbol: tRNA-Thr

[Pathways]
  Aminoacyl-tRNA biosynthesis (map00970)

[Functional classification]
  KEGG Orthology (KO) > Brite Hierarchies > RNA family > Non-coding RNAs
  Non-coding RNAs > Transfer RNA

[Genes in model organisms]
  Homo sapiens (human): TRT-AGT1-3, TRT-CGT1-1, TRT-AGT6-1, TRT-AGT1-1, TRT-AGT1-2, TRT-TGT5-1, TRT-CGT5-1, TRT-AGT2-1, TRT-AGT2-2, TRT-TGT1-1, TRT-CGT3-1, TRT-AGT4-1, TRT-TGT2-1, TRT-TGT4-1, TRT-AGT3-1, TRT-AGT5-1, MT-TT, TRT-TGT6-1, TRT-TGT3-1
  Mus musculus (house mouse): mt-Tt
  Drosophila melanogaster (fruit fly): trnT
  Caenorhabditis elegans (nematode): C16C8.24, C24H11.13, C40C9.6, C52E12.8, F11A5.20, F14F7.6, F36D4.10, F38G1.5, F45G2.12, F52C9.10, F55G7.6, R01H5.2, R04D3.13, T25B6.10, W02G9.7, W02G9.9, Y39A1A.29, ZK262.17, ZK563.8, ZK994.9
  Saccharomyces cerevisiae (budding yeast): YNCB0007W, YNCC0014W, YNCD0005C, YNCG0027W, YNCG0046W, YNCH0003C, YNCH0015W, YNCI0002W, YNCI0009W, YNCJ0001C, TRT2, YNCN0004W, YNCN0010C, YNCO0002W, YNCO0013C, YNCP0016W, tT(UGU)Q1
  Arabidopsis thaliana (thale cress): AT1G05980, AT1G13720, AT1G63790, AT1G75740, AT2G03660, AT2G03700, AT2G43300, AT3G48275, AT3G59415, AT4G03285, AT4G11405, AT4G31895, AT5G60966, AT5G63145, trnT, ArthCt100
  Escherichia coli K-12 MG1655: thrW, thrV, thrU, thrT
  Bacillus subtilis subsp. subtilis 168: trnJ-Thr, trnI-Thr, trnD-Thr, trnB-Thr, trnSL-Thr1
  Rattus norvegicus (rat): Trnt
  Danio rerio (zebrafish): mt-tt
  Schizosaccharomyces pombe (fission yeast): SPOM_SPCTRNATHR.08, SPOM_SPCTRNATHR.09, SPOM_SPCTRNATHR.10, SPOM_SPBTRNATHR.06, SPOM_SPBTRNATHR.07, SPOM_SPATRNATHR.05, SPOM_SPATRNATHR.04, SPOM_SPATRNATHR.03, SPOM_SPATRNATHR.02, SPOM_SPATRNATHR.01, ScpofMt18
  Oryza sativa japonica (Japanese rice): OrsajCt130, OrsajCt138
  Mycobacterium tuberculosis H37Rv: thrT, thrV, thrU
  Pseudomonas aeruginosa PAO1: PA4277.1, PA4524.1, PA5160.1
  Synechocystis sp. PCC 6803: trnT-CGU, trnT-GGU, trnT-UGU
